iMM1415: Triacylglycerol Synthesis
Organism: Mus musculus
13 reactions and 24 genes.

- Rtotalcoa c + Dihydroxyacetone phosphate → Acyl-dihydroxyacetone phosphate + Coenzyme A in the cytosol. Dihydroxyacetone phosphate acyltransferase, encoded by Gnpat.
- Rtotalcoa c + Dihydroxyacetone phosphate → Acyl-dihydroxyacetone phosphate + Coenzyme A in the peroxisome/glyoxysome. Dihydroxyacetone phosphate acyltransferase, encoded by Gnpat.
- Rtotalcoa c + Glycerol 3-phosphate → Lysophosphatidic acid (homo sapiens) + Coenzyme A in the cytosol. Glycerol-3-phosphate acyltransferase, encoded by Gpam.
- Rtotal2coa c + Lysophosphatidic acid (homo sapiens) → Coenzyme A + Phosphatidic acid (homo sapiens) in the cytosol. 1-acylglycerol-3-phosphate O-acyltransferase 1, encoded by Agpat2 or Gpat4 or Agpat4 or Agpat3 or Agpat3 or Agpat5 or Agpat1.
- H2O + Phosphatidic acid (homo sapiens) → Diacylglycerol (homo sapiens) + Phosphate in the cytosol. Phosphatidic acid phosphatase, encoded by Plpp2 or Plpp1 or Plpp3 or Plpp1.
- Rtotal3coa c + Diacylglycerol (homo sapiens) → Coenzyme A + Triacylglycerol (homo sapiens) in the cytosol. Diacylglycerol acyltransferase, encoded by Dgat1 or Dgat2.
- H2O + Triacylglycerol (homo sapiens) → R total 3 position + Diacylglycerol (homo sapiens) + H+ in the cytosol. Lipase, encoded by Lpl.
- Diacylglycerol (homo sapiens) + H2O → Rtotal c + H+ + Monoacylglycerol 2 (homo sapiens) in the cytosol. Lipase, encoded by Lpl.
- H2O + Monoacylglycerol 2 (homo sapiens) → R total 2 position + Glycerol + H+ in the cytosol. Lipase, encoded by Mgll or Mgll.
- Rtotalcoa c + Monoacylglycerol 2 (homo sapiens) → Coenzyme A + Diacylglycerol (homo sapiens) in the cytosol. Monoacylglycerol acyltransferase, encoded by Mogat1 or Mogat2.
- Rtotalcoa c + Glycerol 3-phosphate → Lysophosphatidic acid (homo sapiens) + Coenzyme A in the mitochondria. Glycerol-3-phosphate acyltransferase, encoded by Gpam.
- H2O + Phosphatidylglycerol (homo sapiens) → 1 acyl phosphoglycerol + R total 2 position + H+ in the extracellular space. Phospholipase, encoded by Pla2g3.
- H2O + Triacylglycerol (homo sapiens) → R total 3 position + Diacylglycerol (homo sapiens) + H+ in the extracellular space. LPSe, encoded by Lipc or Lipg or Pnliprp1 or Lipf or Pnliprp2 or Pnlip.

Genes: Agpat2, Gpat4, Agpat4, Agpat3, Agpat5, Agpat1, Dgat1, Dgat2, Gnpat, Gpam, Lpl, Mgll, Pla2g3, Lipc, Lipg, Pnliprp1, Lipf, Pnliprp2, Pnlip, Mogat1, Mogat2, Plpp2, Plpp1, Plpp3